# Degradation of aromatic compounds (part 3 of 3)
KEGG reference pathway map01220

Further reactions:
* 2-Hydroxy-6-oxo-6-(2-hydroxyphenyl)-hexa-2,4-dienoate => Salicylate + 2-Hydroxy-2,4-pentadienoate. Reaction R05360: 2-Hydroxy-6-oxo-6-(2-hydroxyphenyl)-hexa-2,4-dienoate + H2O <=> Salicylate + 2-Hydroxy-2,4-pentadienoate [EC 3.7.1.-]. Catalysed by 2-hydroxy-6-oxo-6-(2-hydroxyphenoxy)-hexa-2,4-dienoate hydrolase (dxnB, K22717).
* Dibenzo-p-dioxin => 2,2',3-Trihydroxydiphenylether. Reaction R05439: Dibenzo-p-dioxin + Oxygen + NADH + H+ <=> 2,2',3-Trihydroxydiphenylether + NAD+ [EC 1.14.12.-]. Catalysed by dibenzofuran dioxygenase subunit alpha (dbfA1, K14599); dibenzofuran dioxygenase subunit beta (dbfA2, K14600); dibenzofuran dioxygenase subunit alpha (dxnA1, K22715); dibenzofuran dioxygenase subunit beta (dxnA2, K22716).
* 2,2',3-Trihydroxydiphenylether => 2-Hydroxy-6-oxo-6-(2-hydroxyphenoxy)-hexa-2,4-dienoate. Reaction R05413: 2,2',3-Trihydroxydiphenylether + Oxygen <=> 2-Hydroxy-6-oxo-6-(2-hydroxyphenoxy)-hexa-2,4-dienoate [EC 1.13.11.-]. Catalysed by 2,2',3-trihydroxybiphenyl dioxygenase (dbfB, K15749).
* 2-Hydroxy-6-oxo-6-(2-hydroxyphenoxy)-hexa-2,4-dienoate => Catechol + 2-Hydroxymuconate. Reaction R05361: 2-Hydroxy-6-oxo-6-(2-hydroxyphenoxy)-hexa-2,4-dienoate + H2O <=> 2-Hydroxymuconate + Catechol [EC 3.7.1.-]. Catalysed by 2-hydroxy-6-oxo-6-(2-hydroxyphenoxy)-hexa-2,4-dienoate hydrolase (dxnB, K22717).
* Ethylbenzene => cis-1,2-Dihydro-3-ethylcatechol. Reaction R05440: Ethylbenzene + Oxygen + NADH + H+ <=> cis-1,2-Dihydro-3-ethylcatechol + NAD+ [EC 1.14.12.-]. Catalysed by ethylbenzene dioxygenase subunit alpha (etbAa, K14748); ethylbenzene dioxygenase subunit beta (etbAb, K14749); ethylbenzene dioxygenase ferredoxin component (etbAc, K14750).
* Links cis-1,2-Dihydro-3-ethylcatechol and 3-Ethylcatechol. Reaction R05313: cis-1,2-Dihydro-3-ethylcatechol + NAD+ <=> 3-Ethylcatechol + NADH + H+ [EC 1.3.1.66]. Enzyme: cis-dihydroethylcatechol dehydrogenase.
* 3-Ethylcatechol => 2-Hydroxy-6-oxo-octa-2,4-dienoate. Reaction R05416: 3-Ethylcatechol + Oxygen <=> 2-Hydroxy-6-oxo-octa-2,4-dienoate + H+ [EC 1.13.11.-]. Catalysed by 2,3-dihydroxyethylbenzene 1,2-dioxygenase (etbC, K14751).
* 2-Hydroxy-6-oxo-octa-2,4-dienoate => Propanoate + 2-Hydroxy-2,4-pentadienoate. Reaction R05366: 2-Hydroxy-6-oxo-octa-2,4-dienoate + H2O <=> 2-Hydroxy-2,4-pentadienoate + Propanoate [EC 3.7.1.-]. Catalysed by 2-hydroxy-6-oxo-octa-2,4-dienoate hydrolase (etbD, K18092).
* Links 2,6-Dichlorophenol and 2,6-Dichlorohydroquinone. Reaction R05448: 2,6-Dichlorophenol + Oxygen + NADH + H+ <=> 2,6-Dichlorohydroquinone + NAD+ + H2O [EC 1.14.13.-].
* 2,6-Dichlorohydroquinone => 2-Chloromaleylacetate. Reaction R05408: 2,6-Dichlorohydroquinone + Oxygen + H2O <=> 2-Chloromaleylacetate + Hydrochloric acid [EC 1.13.11.-]. Catalysed by 2,6-dichloro-p-hydroquinone 1,2-dioxygenase (pcpA, K15242).
* 2-Chloromaleylacetate => 2-Maleylacetate. Reaction R05355: 2-Chloromaleylacetate + NADH <=> 2-Maleylacetate + NAD+ + Cl- [EC 1.3.1.32]. Catalysed by maleylacetate reductase (K00217).
* 1,1-Dichloro-2,2-bis(4-chlorophenyl)ethylene => cis-3-[2,2-Dichloro-1-(4-chlorophenyl)vinyl]-6-chlorocyclohexa-3,5-diene-1,2-diol. Reaction R05475: 1,1-Dichloro-2,2-bis(4-chlorophenyl)ethylene + NADH + H+ + Oxygen <=> cis-3-[2,2-Dichloro-1-(4-chlorophenyl)vinyl]-6-chlorocyclohexa-3,5-diene-1,2-diol + NAD+ [EC 1.14.12.-]. Catalysed by biphenyl 2,3-dioxygenase subunit alpha (bphAa, bphA1, K08689); biphenyl 2,3-dioxygenase subunit beta (bphAb, bphA2, K15750); biphenyl 2,3-dioxygenase ferredoxin component (bphAc, bphA3, K18087); biphenyl 2,3-dioxygenase ferredoxin reductase component (bphAd, bphA4, K18088).
* cis-3-[2,2-Dichloro-1-(4-chlorophenyl)vinyl]-6-chlorocyclohexa-3,5-diene-1,2-diol => 1,1-Dichloro-2-(dihydroxy-4'-chlorophenyl)-2-(4'-chlorophenyl)ethylene. Reaction R12025: cis-3-[2,2-Dichloro-1-(4-chlorophenyl)vinyl]-6-chlorocyclohexa-3,5-diene-1,2-diol + NAD+ <=> 1,1-Dichloro-2-(dihydroxy-4'-chlorophenyl)-2-(4'-chlorophenyl)ethylene + NADH + H+ [EC 1.3.1.-]. Catalysed by cis-2,3-dihydrobiphenyl-2,3-diol/cis-2,3-dihydrodiol-DDE dehydrogenase (bphB, K22676).
* 1,1-Dichloro-2-(dihydroxy-4'-chlorophenyl)-2-(4'-chlorophenyl)ethylene => 6-Oxo-2-hydroxy-7-(4'-chlorophenyl)-3,8,8-trichloroocta-2E,4E,7E-trienoate. Reaction R05256: 1,1-Dichloro-2-(dihydroxy-4'-chlorophenyl)-2-(4'-chlorophenyl)ethylene + Oxygen <=> 6-Oxo-2-hydroxy-7-(4'-chlorophenyl)-3,8,8-trichloroocta-2E,4E,7E-trienoate [EC 1.13.11.-]. Catalysed by biphenyl-2,3-diol 1,2-dioxygenase (bphC, K00462).
* 6-Oxo-2-hydroxy-7-(4'-chlorophenyl)-3,8,8-trichloroocta-2E,4E,7E-trienoate => 2-(4'-Chlorophenyl)-3,3-dichloropropenoate. Reaction R05363: 6-Oxo-2-hydroxy-7-(4'-chlorophenyl)-3,8,8-trichloroocta-2E,4E,7E-trienoate + H2O <=> 2-(4'-Chlorophenyl)-3,3-dichloropropenoate + 2-Hydroxy-3-chloropenta-2,4-dienoate [EC 3.7.1.-]. Catalysed by 2,6-dioxo-6-phenylhexa-3-enoate/TCOA hydrolase (bphD, K22677).
* 4-Chlorophenoxyacetate => 4-Chlorophenol. Reaction R05493: 4-Chlorophenoxyacetate + 2-Oxoglutarate + Oxygen <=> 4-Chlorophenol + Glyoxylate + Succinate + CO2 [EC 1.14.11.-]. Catalysed by 2,4-dichlorophenoxyacetate dioxygenase (tfdA, K06912).
* 4-Chlorophenol => 4-Chlorocatechol. Reaction R05441: 4-Chlorophenol + Oxygen + NADPH + H+ <=> 4-Chlorocatechol + NADP+ + H2O [EC 1.14.13.20]. Catalysed by 2,4-dichlorophenol 6-monooxygenase (tfdB, K10676).
* Ethylbenzene => (S)-1-Phenylethanol. Reaction R05745: Ethylbenzene + H2O + Acceptor <=> (S)-1-Phenylethanol + Reduced acceptor [EC 1.17.99.2]. Catalysed by ethylbenzene hydroxylase subunit alpha (ebdA, K10700); ethylbenzene hydroxylase subunit beta (ebdB, K17048); ethylbenzene hydroxylase subunit gamma (ebdC, K17049).
* (S)-1-Phenylethanol => Acetophenone. Reaction R05352: (S)-1-Phenylethanol + NAD+ <=> Acetophenone + NADH + H+ [EC 1.1.1.311]. Catalysed by (S)-1-phenylethanol dehydrogenase (ped, K14746).
* Acetophenone => 3-Oxo-3-phenylpropanoate. Reaction R05453: 2 ATP + Acetophenone + HCO3- + H2O + H+ <=> 2 ADP + 2 Orthophosphate + 3-Oxo-3-phenylpropanoate [EC 6.4.1.8]. Catalysed by acetophenone carboxylase (apc, K10701).
* 3-Oxo-3-phenylpropanoate => Benzoylacetyl-CoA. Reaction R05452: 3-Oxo-3-phenylpropanoate + CoA + ATP <=> Diphosphate + Benzoylacetyl-CoA + AMP [EC 6.2.1.-]. Catalysed by benzoylacetate-CoA ligase (bal, K14747).
* Links Benzoylacetyl-CoA and Acetyl-CoA + Benzoyl-CoA. Reaction R05506: Benzoylacetyl-CoA + CoA <=> Benzoyl-CoA + Acetyl-CoA [EC 2.3.1.16, 2.3.1.-]. Enzyme: acetyl-CoA C-acyltransferase.
* Phenanthrene => (+)-cis-3,4-Dihydrophenanthrene-3,4-diol. Reaction R05843: Phenanthrene + NADH + H+ + Oxygen <=> (+)-cis-3,4-Dihydrophenanthrene-3,4-diol + NAD+ [EC 1.13.11.-]. Catalysed by PAH dioxygenase large subunit (nidA, K11943); PAH dioxygenase small subunit (nidB, K11944).
* (+)-cis-3,4-Dihydrophenanthrene-3,4-diol => Phenanthrene-3,4-diol. Reaction R04151: (+)-cis-3,4-Dihydrophenanthrene-3,4-diol + NAD+ <=> Phenanthrene-3,4-diol + NADH + H+ [EC 1.3.1.49]. Catalysed by cis-3,4-dihydrophenanthrene-3,4-diol dehydrogenase (phdE, K18257).
* Phenanthrene-3,4-diol => 2-Hydroxy-2H-benzo[h]chromene-2-carboxylate. Reaction R05650: Phenanthrene-3,4-diol + Oxygen <=> 2-Hydroxy-2H-benzo[h]chromene-2-carboxylate [EC 1.13.11.-]. Catalysed by extradiol dioxygenase (phdF, K11945).
* Reaction R05642: 2-Hydroxy-2H-benzo[h]chromene-2-carboxylate <=> cis-4-(1'-Hydroxynaphth-2'-yl)-2-oxobut-3-enoate [EC 5.1.2.-].
* cis-4-(1'-Hydroxynaphth-2'-yl)-2-oxobut-3-enoate => 1-Hydroxy-2-naphthaldehyde. Reaction R05648: cis-4-(1'-Hydroxynaphth-2'-yl)-2-oxobut-3-enoate + H2O <=> 1-Hydroxy-2-naphthaldehyde + Pyruvate [EC 4.1.2.-]. Catalysed by hydratase-aldolase (phdG, K11946).
* 1-Hydroxy-2-naphthaldehyde => 1-Hydroxy-2-naphthoate. Reaction R05649: 1-Hydroxy-2-naphthaldehyde + NAD+ + H2O <=> 1-Hydroxy-2-naphthoate + NADH + H+ [EC 1.2.1.-]. Catalysed by aldehyde dehydrogenase (nidD, K11947).
* 1-Hydroxy-2-naphthoate => Naphthalene-1,2-diol. Reaction R05632: 1-Hydroxy-2-naphthoate + NADH + H+ + Oxygen <=> Naphthalene-1,2-diol + CO2 + NAD+ + H2O [EC 1.14.13.1, 1.14.13.135]. Catalysed by salicylate hydroxylase (K00480).
* Links Perillyl-CoA and 2-Hydroxy-4-isopropenylcyclohexane-1-carboxyl-CoA. Reaction R06369: Perillyl-CoA + H2O <=> 2-Hydroxy-4-isopropenylcyclohexane-1-carboxyl-CoA [EC 4.2.1.-].
* Links 2-Hydroxy-4-isopropenylcyclohexane-1-carboxyl-CoA and 4-Isopropenyl-2-oxy-cyclohexanecarboxyl-CoA. Reaction R06370: 2-Hydroxy-4-isopropenylcyclohexane-1-carboxyl-CoA + Acceptor <=> 4-Isopropenyl-2-oxy-cyclohexanecarboxyl-CoA + Reduced acceptor [EC 1.1.-.-].
* Links 4-Isopropenyl-2-oxy-cyclohexanecarboxyl-CoA and 3-Isopropenylpimelyl-CoA. Reaction R06371: 4-Isopropenyl-2-oxy-cyclohexanecarboxyl-CoA + H2O <=> 3-Isopropenylpimelyl-CoA [EC 3.7.1.-].
* Links (1R,2S,4R)-Neo-dihydrocarveol and (1R,4R)-Dihydrocarvone. Reaction R06378: (1R,2S,4R)-Neo-dihydrocarveol + NAD+ <=> (1R,4R)-Dihydrocarvone + NADH + H+ [EC 1.1.1.296]. Enzyme: dihydrocarveol dehydrogenase.
* Links (1R,4R)-Dihydrocarvone and (4R,7R)-4-Isopropenyl-7-methyl-2-oxo-oxepanone. Reaction R06386: (1R,4R)-Dihydrocarvone + NADPH + Oxygen + H+ <=> (4R,7R)-4-Isopropenyl-7-methyl-2-oxo-oxepanone + NADP+ + H2O [EC 1.14.13.105]. Enzyme: monocyclic monoterpene ketone monooxygenase.
* (4R,7R)-4-Isopropenyl-7-methyl-2-oxo-oxepanone => (3R)-6-Hydroxy-3-isopropenyl-heptanoate. Reaction R06390: (4R,7R)-4-Isopropenyl-7-methyl-2-oxo-oxepanone + H2O <=> (3R)-6-Hydroxy-3-isopropenyl-heptanoate [EC 3.1.1.83]. Catalysed by epsilon-lactone hydrolase (mlhB, chnC, K14731).
* Reaction R06394: (3R)-6-Hydroxy-3-isopropenyl-heptanoate <=> (3R)-3-Isopropenyl-6-oxoheptanoate.
* Links (3R)-3-Isopropenyl-6-oxoheptanoate and (3R)-3-Isopropenyl-6-oxoheptanoyl-CoA. Reaction R06396: (3R)-3-Isopropenyl-6-oxoheptanoate + CoA + ATP <=> (3R)-3-Isopropenyl-6-oxoheptanoyl-CoA + H2O + ADP + Orthophosphate [EC 6.2.1.-].
* Links (3R)-3-Isopropenyl-6-oxoheptanoate and (3R)-3-Isopropenyl-6-oxoheptanoyl-CoA. Reaction R06515: (3R)-3-Isopropenyl-6-oxoheptanoate + CoA + ATP <=> (3R)-3-Isopropenyl-6-oxoheptanoyl-CoA + H2O + AMP + Diphosphate [EC 6.2.1.-].
* Reaction R06780: Phenylpropanoate <=> 3-(3-Hydroxyphenyl)propanoic acid.
* 3-(3-Hydroxyphenyl)propanoic acid => 3-(2,3-Dihydroxyphenyl)propanoate. Reaction R06786: 3-(3-Hydroxyphenyl)propanoic acid + Oxygen + NADH + H+ <=> 3-(2,3-Dihydroxyphenyl)propanoate + H2O + NAD+ [EC 1.14.13.127]. Catalysed by 3-(3-hydroxy-phenyl)propionate hydroxylase (mhpA, K05712).
* 3-(2,3-Dihydroxyphenyl)propanoate => 2-Hydroxy-6-oxonona-2,4-diene-1,9-dioate. Reaction R04376: 3-(2,3-Dihydroxyphenyl)propanoate + Oxygen <=> 2-Hydroxy-6-oxonona-2,4-diene-1,9-dioate [EC 1.13.11.16]. Catalysed by 2,3-dihydroxyphenylpropionate 1,2-dioxygenase (mhpB, K05713).
* Phenylpropanoate => cis-3-(Carboxy-ethyl)-3,5-cyclo-hexadiene-1,2-diol. Reaction R06782: Phenylpropanoate + Oxygen + NADH + H+ <=> cis-3-(Carboxy-ethyl)-3,5-cyclo-hexadiene-1,2-diol + NAD+ [EC 1.14.12.19]. Catalysed by 3-phenylpropionate/trans-cinnamate dioxygenase ferredoxin reductase component (hcaD, K00529); 3-phenylpropionate/trans-cinnamate dioxygenase subunit alpha (hcaE, hcaA1, K05708); 3-phenylpropionate/trans-cinnamate dioxygenase subunit beta (hcaF, hcaA2, K05709); 3-phenylpropionate/trans-cinnamate dioxygenase ferredoxin component (hcaC, K05710).
* cis-3-(Carboxy-ethyl)-3,5-cyclo-hexadiene-1,2-diol => 3-(2,3-Dihydroxyphenyl)propanoate. Reaction R06784: cis-3-(Carboxy-ethyl)-3,5-cyclo-hexadiene-1,2-diol + NAD+ <=> 3-(2,3-Dihydroxyphenyl)propanoate + NADH + H+ [EC 1.3.1.87]. Catalysed by 2,3-dihydroxy-2,3-dihydrophenylpropionate dehydrogenase (hcaB, K05711).
* 1,2,4-Trichlorobenzene => 3,4,6-Trichloro-cis-1,2-dihydroxycyclohexa-3,5-diene. Reaction R06831: 1,2,4-Trichlorobenzene + NADH + H+ + Oxygen <=> 3,4,6-Trichloro-cis-1,2-dihydroxycyclohexa-3,5-diene + NAD+ [EC 1.14.12.26]. Catalysed by benzene/toluene/chlorobenzene dioxygenase subunit alpha (todC1, bedC1, K03268); benzene/toluene/chlorobenzene dioxygenase subunit beta (todC2, bedC2, K16268); benzene/toluene/chlorobenzene dioxygenase ferredoxin component (todB, tcbAc, K18089); benzene/toluene/chlorobenzene dioxygenase ferredoxin reductase component (todA, tcbAd, K18090).
* 3,4,6-Trichloro-cis-1,2-dihydroxycyclohexa-3,5-diene => 3,4,6-Trichlorocatechol. Reaction R06832: 3,4,6-Trichloro-cis-1,2-dihydroxycyclohexa-3,5-diene + NAD+ <=> 3,4,6-Trichlorocatechol + NADH + H+ [EC 1.3.1.119]. Catalysed by cis-1,2-dihydrobenzene-1,2-diol/chlorobenzene dihydrodiol dehydrogenase (todD, tcbB, K16269).
* Chlorobenzene => 3-Chloro-cis-1,2-dihydroxycyclohexa-3,5-diene. Reaction R06856: Chlorobenzene + Oxygen + NADH + H+ <=> 3-Chloro-cis-1,2-dihydroxycyclohexa-3,5-diene + NAD+ [EC 1.14.12.26]. Catalysed by benzene/toluene/chlorobenzene dioxygenase subunit alpha (todC1, bedC1, K03268); benzene/toluene/chlorobenzene dioxygenase subunit beta (todC2, bedC2, K16268); benzene/toluene/chlorobenzene dioxygenase ferredoxin component (todB, tcbAc, K18089); benzene/toluene/chlorobenzene dioxygenase ferredoxin reductase component (todA, tcbAd, K18090).
* 3-Chloro-cis-1,2-dihydroxycyclohexa-3,5-diene => 3-Chlorocatechol. Reaction R06857: 3-Chloro-cis-1,2-dihydroxycyclohexa-3,5-diene + NAD+ <=> 3-Chlorocatechol + NADH + H+ [EC 1.3.1.119]. Catalysed by cis-1,2-dihydrobenzene-1,2-diol/chlorobenzene dihydrodiol dehydrogenase (todD, tcbB, K16269).
* 2-Methylnaphthalene => 2-Naphtylmethylsuccinic acid. Reaction R06903: 2-Methylnaphthalene + Fumarate <=> 2-Naphtylmethylsuccinic acid [EC 4.1.99.-]. Catalysed by naphthyl-2-methylsuccinate synthase alpha subunit (nmsA, K01670); naphthyl-2-methylsuccinate synthase beta subunit (nmsB, K15567); naphthyl-2-methylsuccinate synthase gamma subunit (nmsC, K15568).
* 2-Naphtylmethylsuccinic acid => Naphthyl-2-methyl-succinyl-CoA. Reaction R06904: 2-Naphtylmethylsuccinic acid + Succinyl-CoA <=> Naphthyl-2-methyl-succinyl-CoA + Succinate [EC 2.8.3.-]. Catalysed by naphthyl-2-methylsuccinate CoA transferase subunit (bnsE, K15569); naphthyl-2-methylsuccinate CoA transferase subunit (bnsF, K15570).
* Naphthyl-2-methyl-succinyl-CoA => Naphthyl-2-methylene-succinyl-CoA. Reaction R06905: Naphthyl-2-methyl-succinyl-CoA <=> Naphthyl-2-methylene-succinyl-CoA + 2 H+ [EC 1.3.99.-]. Catalysed by naphthyl-2-methylsuccinyl-CoA dehydrogenase (bnsG, K15571).
* Naphthyl-2-methylene-succinyl-CoA => Naphthyl-2-hydroxymethyl-succinyl CoA. Reaction R06906: Naphthyl-2-methylene-succinyl-CoA + H2O <=> Naphthyl-2-hydroxymethyl-succinyl CoA [EC 4.2.1.-]. Catalysed by naphthyl-2-hydroxymethylsuccinyl-CoA hydratase (bnsH, K15572).
* Naphthyl-2-hydroxymethyl-succinyl CoA => Naphthyl-2-oxomethyl-succinyl-CoA. Reaction R06907: Naphthyl-2-hydroxymethyl-succinyl CoA <=> Naphthyl-2-oxomethyl-succinyl-CoA + 2 H+ [EC 1.1.-.-]. Catalysed by naphthyl-2-hydroxymethylsuccinyl-CoA dehydrogenase BnsC subunit (bnsC, K15573); naphthyl-2-hydroxymethylsuccinyl-CoA dehydrogenase BnsD subunit (bnsD, K19958).
* Naphthyl-2-oxomethyl-succinyl-CoA => Succinyl-CoA + 2-Naphthoyl-CoA. Reaction R06908: Naphthyl-2-oxomethyl-succinyl-CoA + CoA <=> 2-Naphthoyl-CoA + Succinyl-CoA [EC 2.3.1.-]. Catalysed by naphthyl-2-oxomethyl-succinyl-CoA thiolase subunit (bnsA, K15574); naphthyl-2-oxomethyl-succinyl-CoA thiolase subunit (bnsB, K15575).
* 1-Methylnaphthalene => cis-1,2-Dihydroxy-1,2-dihydro-8-methylnaphthalene. Reaction R06909: 1-Methylnaphthalene + Oxygen + NADH + H+ <=> cis-1,2-Dihydroxy-1,2-dihydro-8-methylnaphthalene + NAD+ [EC 1.14.12.12]. Catalysed by naphthalene 1,2-dioxygenase ferredoxin component (nahAb, nagAb, K14578); naphthalene 1,2-dioxygenase subunit alpha (nahAc, ndoB, K14579); naphthalene 1,2-dioxygenase subunit beta (nahAd, ndoC, K14580); naphthalene 1,2-dioxygenase ferredoxin reductase component (nahAa, nagAa, K14581).
* cis-1,2-Dihydroxy-1,2-dihydro-8-methylnaphthalene => 1,2-Dihydroxy-8-methylnaphthalene. Reaction R06910: cis-1,2-Dihydroxy-1,2-dihydro-8-methylnaphthalene + NAD+ <=> 1,2-Dihydroxy-8-methylnaphthalene + NADH + H+ [EC 1.3.1.29]. Catalysed by cis-1,2-dihydro-1,2-dihydroxynaphthalene/dibenzothiophene dihydrodiol dehydrogenase (nahB, doxE, K14582).
* Links 1,2-Dihydroxy-8-methylnaphthalene and 2-Hydroxy-8-methylchromene-2-carboxylate. Reaction R06911: 1,2-Dihydroxy-8-methylnaphthalene + Oxygen <=> 2-Hydroxy-8-methylchromene-2-carboxylate [EC 1.13.-.-].
* Reaction R06912: 2-Hydroxy-8-methylchromene-2-carboxylate <=> 2-Hydroxy-3-methylbenzalpyruvate [EC 5.3.99.-].
* Links 2-Hydroxy-3-methylbenzalpyruvate and 3-Methylsalicylaldehyde + Pyruvate. Reaction R06913: 2-Hydroxy-3-methylbenzalpyruvate + H2O <=> 3-Methylsalicylaldehyde + Pyruvate [EC 4.2.1.-].
* Links 3-Methylsalicylaldehyde and 3-Methylsalicylate. Reaction R06914: 3-Methylsalicylaldehyde + NAD+ + H2O <=> 3-Methylsalicylate + NADH + H+ [EC 1.2.1.-].
* 3-Methylsalicylate => 2,3-Dihydroxytoluene. Reaction R06915: 3-Methylsalicylate + Oxygen + NADH + H+ <=> 2,3-Dihydroxytoluene + NAD+ + CO2 + H2O [EC 1.14.13.1]. Catalysed by salicylate hydroxylase (K00480).
* Links 1-Methylnaphthalene and 1-Hydroxymethylnaphthalene. Reaction R06916: 1-Methylnaphthalene + Oxygen + NADH + H+ <=> 1-Hydroxymethylnaphthalene + NAD+ + H2O [EC 1.14.13.-].
* 1-Hydroxymethylnaphthalene => 1-Naphthaldehyde. Reaction R06917: 1-Hydroxymethylnaphthalene + NAD+ <=> 1-Naphthaldehyde + NADH + H+ [EC 1.1.1.1]. Catalysed by S-(hydroxymethyl)glutathione dehydrogenase / alcohol dehydrogenase (frmA, ADH5, K00121); acetaldehyde dehydrogenase / alcohol dehydrogenase (adhE, K04072); alcohol dehydrogenase, propanol-preferring (adhP, K13953); alcohol dehydrogenase (yiaY, K13954).
* Links 1-Naphthaldehyde and 1-Naphthoic acid. Reaction R06918: 1-Naphthaldehyde + NAD+ + H2O <=> 1-Naphthoic acid + NADH + H+ [EC 1.2.1.-].
* Links 2-Methylnaphthalene and (2-Naphthyl)methanol. Reaction R06926: 2-Methylnaphthalene + Oxygen + NADH + H+ <=> (2-Naphthyl)methanol + NAD+ + H2O [EC 1.14.13.-].
* (2-Naphthyl)methanol => 2-Naphthaldehyde. Reaction R06927: (2-Naphthyl)methanol + NAD+ <=> 2-Naphthaldehyde + NADH + H+ [EC 1.1.1.1]. Catalysed by S-(hydroxymethyl)glutathione dehydrogenase / alcohol dehydrogenase (frmA, ADH5, K00121); acetaldehyde dehydrogenase / alcohol dehydrogenase (adhE, K04072); alcohol dehydrogenase, propanol-preferring (adhP, K13953); alcohol dehydrogenase (yiaY, K13954).
* Links 2-Naphthaldehyde and 2-Naphthoic acid. Reaction R06928: 2-Naphthaldehyde + NAD+ + H2O <=> 2-Naphthoic acid + NADH + H+ [EC 1.2.1.-].
* Nitrobenzene => Catechol. Reaction R07706: Nitrobenzene + Oxygen + NADH + H+ <=> Catechol + Nitrite + NAD+ [EC 1.14.12.23]. Catalysed by naphthalene 1,2-dioxygenase ferredoxin component (nahAb, nagAb, K14578); naphthalene 1,2-dioxygenase subunit alpha (nahAc, ndoB, K14579); naphthalene 1,2-dioxygenase subunit beta (nahAd, ndoC, K14580); naphthalene 1,2-dioxygenase ferredoxin reductase component (nahAa, nagAa, K14581).
* Reaction R07784: 2,6-Dibromophenol <=> 2,6-Dibromohydroquinone.
* Reaction R07785: 2,6-Dibromohydroquinone <=> 2-Bromomaleylacetate.
* 2-Bromomaleylacetate => 2-Maleylacetate. Reaction R07781: 2-Bromomaleylacetate + NADH + H+ <=> 2-Maleylacetate + NAD+ + Bromide [EC 1.3.1.32]. Catalysed by maleylacetate reductase (K00217).
* 2-Fluorobenzoate => 6-Fluorocyclohexadiene-cis,cis-1,2-diol-1-carboxylate. Reaction R08101: 2-Fluorobenzoate + NADH + H+ + Oxygen <=> 6-Fluorocyclohexadiene-cis,cis-1,2-diol-1-carboxylate + NAD+ [EC 1.14.12.10]. Catalysed by benzoate/toluate 1,2-dioxygenase subunit alpha (benA-xylX, K05549); benzoate/toluate 1,2-dioxygenase subunit beta (benB-xylY, K05550); benzoate/toluate 1,2-dioxygenase reductase component (benC-xylZ, K05784).
* Reaction R08123: 6-Fluorocyclohexadiene-cis,cis-1,2-diol-1-carboxylate <=> 3-Fluorocatechol [EC 1.3.1.-].
* Links Fluorobenzene and 4-Fluorocyclohexadiene-cis,cis-1,2-diol. Reaction R08103: Fluorobenzene + NADH + Oxygen + H+ <=> 4-Fluorocyclohexadiene-cis,cis-1,2-diol + NAD+ [EC 1.14.12.-].
* Links 4-Fluorocyclohexadiene-cis,cis-1,2-diol and 4-Fluorocatechol. Reaction R08105: 4-Fluorocyclohexadiene-cis,cis-1,2-diol + NAD+ <=> 4-Fluorocatechol + NADH + H+ [EC 1.3.1.-].
* 3-Fluorobenzoate => 5-Fluorocyclohexadiene-cis,cis-1,2-diol-1-carboxylate. Reaction R08109: 3-Fluorobenzoate + NADH + H+ + Oxygen <=> 5-Fluorocyclohexadiene-cis,cis-1,2-diol-1-carboxylate + NAD+ [EC 1.14.12.10]. Catalysed by benzoate/toluate 1,2-dioxygenase subunit alpha (benA-xylX, K05549); benzoate/toluate 1,2-dioxygenase subunit beta (benB-xylY, K05550); benzoate/toluate 1,2-dioxygenase reductase component (benC-xylZ, K05784).
* 5-Fluorocyclohexadiene-cis,cis-1,2-diol-1-carboxylate => 4-Fluorocatechol. Reaction R08112: 5-Fluorocyclohexadiene-cis,cis-1,2-diol-1-carboxylate + NAD+ <=> 4-Fluorocatechol + NADH + CO2 + H+ [EC 1.3.1.25]. Catalysed by dihydroxycyclohexadiene carboxylate dehydrogenase (benD-xylL, K05783).
* 4-Fluorobenzoate => 4-Fluorocyclohexadiene-cis,cis-1,2-diol-1-carboxylate. Reaction R08110: 4-Fluorobenzoate + NADH + H+ + Oxygen <=> 4-Fluorocyclohexadiene-cis,cis-1,2-diol-1-carboxylate + NAD+ [EC 1.14.12.10]. Catalysed by benzoate/toluate 1,2-dioxygenase subunit alpha (benA-xylX, K05549); benzoate/toluate 1,2-dioxygenase subunit beta (benB-xylY, K05550); benzoate/toluate 1,2-dioxygenase reductase component (benC-xylZ, K05784).
* 4-Fluorocyclohexadiene-cis,cis-1,2-diol-1-carboxylate => 4-Fluorocatechol. Reaction R08113: 4-Fluorocyclohexadiene-cis,cis-1,2-diol-1-carboxylate + NAD+ <=> 4-Fluorocatechol + NADH + CO2 + H+ [EC 1.3.1.25]. Catalysed by dihydroxycyclohexadiene carboxylate dehydrogenase (benD-xylL, K05783).
* Cinnamoyl-CoA => p-Coumaroyl-CoA. Reaction R08815: Cinnamoyl-CoA + [Reduced NADPH---hemoprotein reductase] + Oxygen <=> p-Coumaroyl-CoA + [Oxidized NADPH---hemoprotein reductase] + H2O [EC 1.14.14.91, 1.14.13.11]. Catalysed by trans-cinnamate 4-monooxygenase (CYP73A, K00487).
* Reaction R07436: p-Coumaroyl-CoA <=> Caffeoyl-CoA [EC 1.14.13.-].
* Links 1,2,3,4-Tetrachlorobenzene and cis-Chlorobenzene dihydrodiol. Reaction R09130: 1,2,3,4-Tetrachlorobenzene + Oxygen + NADH + H+ <=> cis-Chlorobenzene dihydrodiol + NAD+ [EC 1.14.12.-].
* Links cis-Chlorobenzene dihydrodiol and Tetrachlorocatechol. Reaction R09132: cis-Chlorobenzene dihydrodiol + NAD+ <=> Tetrachlorocatechol + NADH + H+ [EC 1.3.1.-].
* Links cis-Chlorobenzene dihydrodiol and Tetrachlorocatechol. Reaction R09133: cis-Chlorobenzene dihydrodiol + NADP+ <=> Tetrachlorocatechol + NADPH + H+ [EC 1.3.1.-].
* Links 1,2,3,4-Tetrachlorobenzene and cis-Chlorobenzene dihydrodiol. Reaction R09131: 1,2,3,4-Tetrachlorobenzene + Oxygen + NADPH + H+ <=> cis-Chlorobenzene dihydrodiol + NADP+ [EC 1.14.12.-].
* Links 2,4-Dichlorotoluene and 4,6-Dichloro-3-methyl-cis-1,2-dihydroxycyclohexa-3,5-diene. Reaction R09201: 2,4-Dichlorotoluene + NADH + Oxygen + H+ <=> 4,6-Dichloro-3-methyl-cis-1,2-dihydroxycyclohexa-3,5-diene + NAD+ [EC 1.14.12.-].
* Links 4,6-Dichloro-3-methyl-cis-1,2-dihydroxycyclohexa-3,5-diene and 4,6-Dichloro-3-methylcatechol. Reaction R09213: 4,6-Dichloro-3-methyl-cis-1,2-dihydroxycyclohexa-3,5-diene + NAD+ <=> 4,6-Dichloro-3-methylcatechol + NADH + H+ [EC 1.3.1.-].
* 2,4-Dinitrotoluene => 4-Methyl-5-nitrocatechol. Reaction R09233: 2,4-Dinitrotoluene + NADH + Oxygen + H+ <=> 4-Methyl-5-nitrocatechol + NAD+ + Nitrite [EC 1.14.12.24]. Catalysed by naphthalene 1,2-dioxygenase ferredoxin component (nahAb, nagAb, K14578); naphthalene 1,2-dioxygenase subunit alpha (nahAc, ndoB, K14579); naphthalene 1,2-dioxygenase subunit beta (nahAd, ndoC, K14580); naphthalene 1,2-dioxygenase ferredoxin reductase component (nahAa, nagAa, K14581).
* Butane => 1-Butanol. Reaction R11448: Butane + NADH + H+ + Oxygen <=> 1-Butanol + NAD+ + H2O [EC 1.14.13.230]. Catalysed by butane monooxygenase alpha subunit (bmoX, K21317); butane monooxygenase beta subunit (bmoY, K21318); butane monooxygenase gamma subunit (bmoZ, K21319); butane monooxygenase reductase (bmoC, K21320); butane monooxygenase regulatory protein (bmoB, K21321); butane monooxygenase hypothetical assembly protein (bmoD, K21322).

Other orthologs on the map:
* benzylsuccinate synthase beta subunit (bssB, K29040) [EC 4.1.99.11]
* benzylsuccinate synthase gamma subunit (bssC, K29041) [EC 4.1.99.11]

Other compounds on the map:
* Formate (C00058)
* Fumarate (C00122)
* 2-Hydroxy-3-chloropenta-2,4-dienoate (C11353)

Modules:
* Toluene degradation, anaerobic, toluene => benzoyl-CoA (M00418)
* Homoprotocatechuate degradation, homoprotocatechuate => 2-oxohept-3-enedioate (M00533)
* Naphthalene degradation, naphthalene => salicylate (M00534)
* Cumate degradation, p-cumate => 2-oxopent-4-enoate + 2-methylpropanoate (M00539)
* Benzoate degradation, cyclohexanecarboxylic acid =>pimeloyl-CoA (M00540)
* Benzoyl-CoA degradation, benzoyl-CoA => 3-hydroxypimeloyl-CoA (M00541)
* Biphenyl degradation, biphenyl => 2-oxopent-4-enoate + benzoate (M00543)
* Carbazole degradation, carbazole => 2-oxopent-4-enoate + anthranilate (M00544)
* Trans-cinnamate degradation, trans-cinnamate => acetyl-CoA (M00545)
* Benzene/toluene degradation, benzene => catechol / toluene => 3-methylcatechol (M00547)
* Benzene degradation, benzene => catechol (M00548)
* Cymene degradation, p-cymene => p-cumate (M00419)
* Toluene degradation, toluene => benzoate (M00538)
* Benzoate degradation, benzoate => catechol / methylbenzoate => methylcatechol (M00551)
* Xylene degradation, xylene => methylbenzoate (M00537)
* Terephthalate degradation, terephthalate => 3,4-dihydroxybenzoate (M00624)
* Catechol ortho-cleavage, catechol => 3-oxoadipate (M00568)
* Catechol meta-cleavage, catechol => acetyl-CoA / 4-methylcatechol => propanoyl-CoA (M00569)
* Methane oxidation, methanotroph, methane => formaldehyde (M00174)
* Phthalate degradation, phthalate => protocatechuate (M00623)
* Phthalate degradation, phthalate => protocatechuate (M00636)
